Reaction: dihydrosanguinarine (MNXM1821) + [Reduced NADPH---hemoprotein reductase] (MNXM728239) + O2 (MNXM735438) = 10-hydroxydihydrosanguinarine (MNXM2311) + [Oxidized NADPH---hemoprotein reductase] (MNXM729103) + H2O (WATER)
Not balanced or not checked.
Compounds:
- dihydrosanguinarine (MNXM1821; chebi:17209), C20H15NO4, charge 0, SMILES CN1CC2=C(C=CC3=C2OCO3)C2=CC=C3C=C4OCOC4=CC3=C21
- [Reduced NADPH---hemoprotein reductase] (MNXM728239; keggC:C03024)
- O2 (MNXM735438; chebi:15379), O2, charge 0, SMILES O=O
- 10-hydroxydihydrosanguinarine (MNXM2311; chebi:15878), C20H15NO5, charge 0, SMILES CN1CC2=C(C(O)=CC3=C2OCO3)C2=C1C1=CC3=C(C=C1C=C2)OCO3
- [Oxidized NADPH---hemoprotein reductase] (MNXM729103; keggC:C03161)
- H2O (WATER; mnx:WATER), H2O, charge 0, SMILES [H]O[H]

The same reaction in each source database:
- KEGG: Dihydrosanguinarine + [Reduced NADPH---hemoprotein reductase] + Oxygen <=> 10-Hydroxydihydrosanguinarine + [Oxidized NADPH---hemoprotein reductase] + H2O

Names: dihydrosanguinarine,[reduced NADPH---hemoprotein reductase]:oxygen oxidoreductase (10-hydroxylating); dihydrosanguinarine 10-monooxygenase
EC numbers: 1.14.14.100 (dihydrosanguinarine 10-monooxygenase)
Source identifiers: KEGG R04702
MetaNetX MNXR148921
